Pathway figure: Effect of LIPUS on tau protein modification and possible molecular interventions
Paper: Neuroprotective Effects of Low-Intensity Pulsed Ultrasound in Chronic Traumatic Encephalopathy Induced by Repetitive Head Collisions: A Narrative Review. Min Zhang, et al. Biology (Basel). 2025 Sep;14(9). PMC12467377, F1
Possible Homo sapiens genes, matched automatically to the figure's text: TGFB1, CDK5, GSK3B, CTNNB1, NLRP3

Caption: Effect of LIPUS on tau protein modification and possible molecular interventions. LIPUS application balances the kinases and phosphorylation to regulate tau modification. LIPUS triggers the ROCK/Cot/Tpl2 to reduce oxidative stress in CTE via ERK signaling. This can decrease the formation of neurofibrillary tangles. LIPUS induces GSK-3β to promote neuronal growth and survival via β-catenin and CDK5. LIPUS application in CTE activates the TGF-beta1, which in turn activates the PP2 to decrease the dephosphorylation of tau, and reduce the tau protein tangle. LIPUS can also activate the PI3K/AKT pathway to influence Nrf-2 signaling and promote GSH production, thereby reducing oxidative damage in the CTE brain. Additionally, LIPUS application triggers anti-apoptotic proteins, such as Bcl-2, which can inhibit CHOP and caspase-12. Furthermore, LIPUS can trigger the CamKII to induce CREB for neuronal growth and survival, whereas CamKII inhibits the CREB for triggering inflammation
